# Homeodomain-only protein (HOPX, UniProt Q9BPY8)

Organism: Homo sapiens

## Regulation
Serum response factor activates (+) [Homeodomain-only protein:Serum response factor]
Homeodomain-only protein activates (+) [Homeodomain-only protein:Serum response factor]

## Function
Atypical homeodomain protein which does not bind DNA and is required to modulate cardiac growth and development. Acts via its interaction with SRF, thereby modulating the expression of SRF-dependent cardiac-specific genes and cardiac development. Prevents SRF-dependent transcription either by inhibiting SRF binding to DNA or by recruiting histone deacetylase (HDAC) proteins that prevent transcription by SRF. Overexpression causes cardiac hypertrophy (By similarity). May act as a tumor suppressor. Acts as a co-chaperone for HSPA1A and HSPA1B chaperone proteins and assists in chaperone-mediated protein refolding (PubMed:27708256).